APT2 (SGD:S000002849)
GO-CAM causal activity model. Organism: Saccharomyces cerevisiae S288C.

Other statements:
- APT2 (located in cytoplasm) [high throughput direct assay: PMID 14562095]